# CACNA1C
Organism: Homo sapiens
Protein name: Voltage-dependent L-type calcium channel subunit alpha-1C

Receptors in cell-cell communication lists:
RIMS1 (Regulating synaptic membrane exocytosis protein 1): listed by Baccin 2019 (via LIANA); most lists have ligand and receptor the other way round